EC 1.1.1.326: zerumbone synthase (BRENDA)
Synonyms: ZSD1
MetaCyc pathways: zerumbone biosynthesis

Okamoto, S.; Yu, F.; Harada, H.; Okajima, T.; Hattan, J.; Misawa, N.; Utsumi, R. A short-chain dehydrogenase involved in terpene metabolism from Zingiber zerumbet (2011), FEBS J., 278, 2892-2900.
Organisms: Zingiber zerumbet
Protein: ZSD1 (F1SWA0) (gene ZSD1)
Natural substrates and products: 10-hydroxy-alpha-humulene + NAD+ -> zerumbone + NADH + H+
Substrates and products: 10-hydroxy-alpha-humulene + NAD+ -> zerumbone + NADH + H+ (the enzyme possesses a flexible substrate-binding pocket and converts 10-hydroxy-alpha-humulene into zerumbone); the enzyme also converts borneol to camphor in vitro with Km and kcat values of 0.0228 mM and 4.1/s
Cofactors: NAD+ (ZSD1 contains an NAD+-binding motif TGxxxGxG)
KM: kinetics with borneol as substrate; 0.0161 mM for NAD+ (recombinant mutant S144A, pH 8.0, 37°C); 0.0273 mM for NAD+ (recombinant wild-type enzyme, pH 8.0, 37°C); 0.028 mM for 10-hydroxy-alpha-humulene (recombinant mutant S144A, pH 8.0, 37°C); 0.0437 mM for NAD+ (recombinant mutant Y155A, pH 8.0, 37°C); 0.0585 mM for 10-hydroxy-alpha-humulene (recombinant wild-type enzyme, pH 8.0, 37°C); 0.0782 mM for 10-hydroxy-alpha-humulene (recombinant mutant Y155A, pH 8.0, 37°C); 0.121 mM for NAD+ (recombinant mutant S142A, pH 8.0, 37°C); 0.138 mM for 10-hydroxy-alpha-humulene (recombinant mutant S142A, pH 8.0, 37°C)
kcat: 0.1 s-1 for NAD+ (recombinant mutant S142A, pH 8.0, 37°C); 0.1 s-1 for 10-hydroxy-alpha-humulene (recombinant mutant S142A, pH 8.0, 37°C); 0.1 s-1 for NAD+ (recombinant mutant Y155A, pH 8.0, 37°C); 0.1 s-1 for 10-hydroxy-alpha-humulene (recombinant mutant Y155A, pH 8.0, 37°C); 1.3 s-1 for 10-hydroxy-alpha-humulene (recombinant wild-type enzyme, pH 8.0, 37°C); 2.9 s-1 for 10-hydroxy-alpha-humulene (recombinant mutant S144A, pH 8.0, 37°C); 3.8 s-1 for NAD+ (recombinant wild-type enzyme, pH 8.0, 37°C); 4.4 s-1 for NAD+ (recombinant mutant S144A, pH 8.0, 37°C)
kcat/KM: 0.0000007 mM-1 s-1 for 10-hydroxy-alpha-humulene (recombinant mutant S142A, pH 8.0, 37°C); 0.0000008 mM-1 s-1 for NAD+ (recombinant mutant S142A, pH 8.0, 37°C); 0.000001 mM-1 s-1 for 10-hydroxy-alpha-humulene (recombinant mutant Y155A, pH 8.0, 37°C); 0.000002 mM-1 s-1 for NAD+ (recombinant mutant Y155A, pH 8.0, 37°C); 0.000022 mM-1 s-1 for 10-hydroxy-alpha-humulene (recombinant wild-type enzyme, pH 8.0, 37°C); 0.000103 mM-1 s-1 for 10-hydroxy-alpha-humulene (recombinant mutant S144A, pH 8.0, 37°C); 0.000139 mM-1 s-1 for NAD+ (recombinant wild-type enzyme, pH 8.0, 37°C); 0.000262 mM-1 s-1 for NAD+ (recombinant mutant S144A, pH 8.0, 37°C)
Function: evolution (ZSD1 is a member of the short-chain dehydrogenase/reductase superfamily, SDR, and shares high identities with other plant SDRs involved in secondary metabolism, stress responses and phytosteroid biosynthesis); metabolism (ZSD1 is an alcohol dehydrogenase capable of catalyzing the final step of zerumbone biosynthesis, but ZSD1 is also be involved in other biological processes); the enzyme contains an active site sequence 155Y-X-X-X-K159, Ser142 completes the Ser-Tyr-Lys triad responsible for the catalysis of ZSD1; physiological function (ZSD1 is involved in secondary metabolism, stress responses and phytosteroid biosynthesis)
Source tissue: leaf; rhizome (contains an exceptionally high level of sesquiterpenoids with zerumbone); stem
Variants: K159A (site-directed mutagenesis, inactive mutant); S142A (site-directed mutagenesis, the mutant shows reduced activity compared to the wild-type enzyme); S144A (site-directed mutagenesis, the mutant shows increased activity compared to the wild-type enzyme); Y155A (site-directed mutagenesis, the mutant shows reduced activity compared to the wild-type enzyme)
Subunits: x * 28700, sequence calculation; a 3D structure model of ZSD1 reveals a large, flexible substrate-binding pocket, molecular modeling, overview
Molecular weight: 28700 Da (x * 28700, sequence calculation)
pH optimum: 8 (assay at)
Temperature optimum: 37 °C (assay at)
pI: 5.63 (sequence calculation)
Cloning: gene ZSD1, DNA and amino acid sequence determination and analysis, phylogenetic analysis, expression of wild-type and mutant enzymes in Escherichia coli strain BL21(DE3)
Purification: recombinant wild-type and mutant enzymes from Escherichia coli strain Bl21(DE3)
Application: pharmacology (zerumbone is a predominating potential multi-anticancer agent)
Names used: ZSD1

Zhang, C.; Liu, J.; Zhao, F.; Lu, C.; Zhao, G.R.; Lu, W. Production of sesquiterpenoid zerumbone from metabolic engineered Saccharomyces cerevisiae (2018), Metab. Eng., 49, 28-35 .
Organisms: Zingiber zerumbet
Protein: ZSD1 (F1SWA0) (Amomum zerumbet)
Natural substrates and products: 10-hydroxy-alpha-humulene + NAD+ <=> zerumbone + NADH + H+
Cofactors: NAD+; NADH
Function: evolution (the enzyme belongs to the short-chain dehydrogenase enzyme superfamily); physiological function (the enzyme catalyzes the biosynthesis of zerumbone, a monocyclic sesquiterpenoid ketone with potential anti-inflammatory and anti-carcinogenic effects and also potential applications in obesity prevention and treatment)
Variants: de novo production of zerumbone is achieved in a metabolically engineered yeast cell factory by introducing alpha-humulene synthase (ZSS1), alpha-humulene 8-hydroxylase (CYP71BA1), and zerumbone synthase variant (ZSD1S114A) from Zingiber zerumbet, together with AtCPR1 from Arabidopsis thaliana into a Saccharomyces cerevisiae strain LW14-16. The overexpression of the mevalonate (MVA) pathway rate-limiting enzymes tHMG1 and ERG20, regulation of ERG9 by an inducible promoter and competitive pathway deletion redirects the metabolic flux toward the desired product. Expressing ZSD1S114A in the ura3 site of strain LW14 results in the production of 7 mg/l zerumbone, multicopy integration of ZSD1S114A increases the production of zerumbone to 20.6 mg/l, production of zerumbone finally reached 40 mg/l by fed-batch fermentation in a 5-l bioreactor using strain LW16, method overview; S114A (site-directed mutagenesis, the mutation of Ser144 to Ala enhances the catalytic efficiency of ZSD1 to 10-hydroxy-alpha-humulene compared to wild-type)
Cloning: gene zsd1, recombinant expression in Saccharomyces cerevisiae strain W303-1a, functional co-expression with alpha-humulene synthase (ZSS1), alpha-humulene 8-hydroxylase (CYP71BA1), and AtCPR1 from Arabidopsis thaliana, subcloning in Escherichia coli
Names used: ZSD1